Pathway figure: Transcription factors and signaling involved in the osteoblast differentiation pathway
Paper: Signaling Networks that Control the Lineage Commitment and Differentiation of Bone Cells. Carrie S. Soltanoff, et al. Crit Rev Eukaryot Gene Expr. ;19(1):1-46. PMC3392028, F1
Automatic matches of the figure's words to Homo sapiens gene names (unchecked): MSX2, HOXA10, MEF2C, HOXA2, SMURF1, SMAD6, APC, EBP, HES1, ETS1, SMAD5, SMAD1, SATB2, LEF1, SMAD3, STAT1, HEY1, RUNX2, ATF4, MSC, CTNNB1, IHH

Caption: Transcription factors and signaling involved in the osteoblast differentiation pathway. Osteoblasts and chondrocytes are derived from common mesenchymal stem cell precursors. Runx2 stimulates terminal differentiation. A number of transcription factors are involved in Runx2 regulation and function, either upstream of Runx2 or as coactivators or corepressors. Runx2 functions upstream of Osx, which is required after Runx2 for osteoblast differentiation. Ihh and Wnt/β-catenin are key signaling molecules in osteoblastogenesis.
